MIR764 (Homo sapiens): relations recorded in Comparative Toxicogenomics Database

MIR764 is affected by decabromodiphenyl ether [PMID 34166751].